PLK4 (Homo sapiens): relations recorded in PhosphoSitePlus

PLK4 controls phosphorylation of ACTR2 [PMID 21097841, 25601402, 27872092, 33755220]; CCP110 [PMID 28562169]; CENPJ [PMID 20531387]; CEP131 [PMID 19369195, 19413330, 20164059, 20363803, 20686112, 20736484 and 21 more]; FBXW5 [PMID 21725316]; NEDD1 [PMID 20860994, 22595525, 23186163, 23312004, 33351100]; NEK7 [PMID 18669648, 18691976, 23186163, 23749302, 25159151, 31762063]; PCM1 [PMID 18212344, 19664995, 20068231, 23186163, 23749302, 23911959 and 5 more]; PPP1R16B [PMID 34343028]; STIL [PMID 26101219, 27112295, 31115335].